Data on one enzyme class from the literature (BRENDA)

Schmidt, H.; Heinz, E. Direct desaturation of intact galactolipids by a desaturase solubilized from spinach (Spinacia oleracea) chloroplast envelopes (1993), Biochem. J., 289, 777-782.
Organisms: Spinacia oleracea
Substrates and products: 1,2-di-(9'-cis-octadecenyl)-3-beta-D-galactopyranosyl-sn-glycerol + 2 reduced ferredoxin [iron-sulfur] cluster O2 + 2 H+ -> ?; 1,2-dioleoyl-3-beta-D-galactopyranosyl-sn-glycerol + 2 reduced ferredoxin [iron-sulfur] cluster + O2 + 2 H+ -> ?; 1-oleoyl-2-(7'-cis-hexadecenoyl)-3-beta-D-galactopyranosyl-sn-glycerol + 2 reduced ferredoxin [iron-sulfur] cluster + O2 + 2 H+ -> 1-linoleoyl-2-(7'-cis-hexadecenoyl)-3-beta-D-galactopyranosyl-sn-glycerol + 2 oxidized ferredoxin [iron-sulfur] cluster + 2 H2O; 1-oleoyl-sn-glycerol 3-phosphate + 2 reduced ferredoxin [iron-sulfur] cluster + O2 + 2 H+ -> 1-linoleoyl-sn-glycerol 3-phosphate + 2 reduced ferredoxin [iron-sulfur] cluster + 2 H2O; erucic acid + 2 reduced ferredoxin [iron-sulfur] cluster + O2 + 2 H+ -> ?; the enzyme measures the insertion of the new double bond from the methyl end and the existing (n-9)-cis double bond of an appropriate acyl or alkyl chain. The distal part of the substrate group, normally the carboxy end of a fatty acyl residue, is of less importance and, in particular, its activation in thioester form is not required; oleate + 2 reduced ferredoxin [iron-sulfur] cluster + O2 + 2 H+ -> linoleate + 2 oxidized ferredoxin [iron-sulfur] cluster + 2 H2O
Localisation: chloroplast
Source tissue: leaf
pH optimum: 7-8
pH range: 6-9 (pH 6.0: about 65% of maximal activity, pH 9.0: about 65% of maximal activity)

Schmidt, H.; Dresselhaus, T.; Buck, F.; Heinz, E. Purification and PCR-based cDNA cloning of a plastidial n-6 desaturase (1994), Plant Mol. Biol., 26, 631-642.
Organisms: Spinacia oleracea
Substrates and products: oleate + 2 reduced ferredoxin [iron-sulfur] cluster + O2 + 2 H+ -> linoleate + 2 oxidized ferredoxin [iron-sulfur] cluster + 2 H2O
Specific activity: 0.196 µmol/min/mg (pH 7.5, 22°C)
Localisation: chloroplast envelope; chloroplast membrane
Source tissue: leaf
Subunits: x * 40000, SDS-PAGE
Molecular weight: 40000 Da (x * 40000, SDS-PAGE)

Hitz, W.D.; Carlson, T.J.; Booth, J.R.; Jr., Kinney, A.J.; Stecca, K.L.; Yadav, N.S. Cloning of a higher-plant plastid omega-6 fatty acid desaturase cDNA and its expression in a cyanobacterium (1994), Plant Physiol., 105, 635-641.
Organisms: Arabidopsis thaliana
Substrates and products: an oleoyl-[glycerolipid] + 2 reduced ferredoxin [iron-sulfur] cluster + O2 + 2 H+ -> a linoleoyl-[glycerolipid] + 2 oxidized ferredoxin [iron-sulfur] cluster + 2 H2O (18:1 carbon fatty acid is the preferred substrate); an palmitoleoyl-[glycerolipid] + 2 reduced ferredoxin [iron-sulfur] cluster + O2 + 2 H+ -> a (9Z,12E)-hexadeca-9,12-dienoyl-[glycerolipid] + 2 oxidized ferredoxin [iron-sulfur] cluster + 2 H2O (the main product arising from desaturation of 16:1(9c) appears to be the 16:2(9,12) isomer and is thus an omega-4 desaturation product rather than an omega-6 desaturation product); the production of the omega-4 product when 16:1(9c) is the available substrate suggests that the enzyme introduces the second double bond in a methylene-interrupted configuration measuring from the first double bond rather than from the methyl end of the fatty acid
Cloning: functional expression in cyanobacterium Synechococcus sp. strain PCC7942

Falcone, D.L.; Gibson, S.; Lemieux, B.; Somerville, C. Identification of a gene that complements an Arabidopsis mutant deficient in chloroplast omega 6 desaturase activity (1994), Plant Physiol., 106, 1453-1459.
Organisms: Arabidopsis thaliana
Expression: down-regulated (progressive decline in the amount of fad6 mRNA during the later stages of growth)
Localisation: chloroplast
Subunits: x * 47727, calculated from sequence
Molecular weight: 47727 Da (x * 47727, calculated from sequence)
Cloning: complementation of the fad6 mutant line of Arabidopsis. The fatty acid composition of the rosette leaves of these plants shows a partially or fully restored accumulation of 16:3 fatty acids, indicating complementation of the primary biochemical deficiency

Schmidt, H.; Heinz, E. Involvement of ferredoxin in desaturation of lipid-bound oleate in chloroplasts (1990), Plant Physiol., 94, 214-220.
Organisms: Spinacia oleracea
Substrates and products: an oleoyl-[monogalactosyldiacylglycerol] + 2 reduced ferredoxin [iron-sulfur] cluster + O2 + 2 H+ -> a linoleoyl-[monogalactosyldiacylglycerol] + 2 oxidized ferredoxin [iron-sulfur] cluster + 2 H2O
Localisation: chloroplast

Schmidt, H.; Heinz, E. Desaturation of oleoyl groups in envelope membranes from spinach chloroplasts (1990), Proc. Natl. Acad. Sci. USA, 87, 9477-9480.
Organisms: Spinacia oleracea
Natural substrates and products: an oleoyl-[glycerolipid] + 2 reduced ferredoxin [iron-sulfur] cluster + O2 + 2 H+ -> a linoleoyl-[glycerolipid] + 2 oxidized ferredoxin [iron-sulfur] cluster + 2 H2O
Substrates and products: an oleoyl-[glycerolipid] + 2 reduced ferredoxin [iron-sulfur] cluster+ O2 + 2 H+ -> a linoleoyl-[glycerolipid] + 2 oxidized ferredoxin [iron-sulfur] cluster + 2 H2O
Localisation: chloroplast (envelope membrane of chloroplast); membrane

Zhang, J.T.; Zhu, J.Q.; Zhu, Q.; Liu, H.; Gao, X.S.; Zhang, H.X. Fatty acid desaturase-6 (Fad6) is required for salt tolerance in Arabidopsis thaliana (2009), Biochem. Biophys. Res. Commun., 390, 469-474.
Organisms: Arabidopsis thaliana
Function: malfunction (compared with the wild type plants, the fad6 mutant shows reduced tolerance to salt stress, and accumulates more Na+ and less K+ under high NaCl stress condition. Furthermore, cellular oxidative damage is more severe in the fad6 mutant when treated with high concentrations of NaCl); physiological function (fatty acid desaturase-6 is required for salt tolerance during the early seedling development of Arabidopsis thaliana)
Expression: up-regulated (stress signals including salt and mannitol significantly induce the expression of the enzyme. Upon treatment with 300 mM NaCl or 300 mM mannitol, the transcriptional level of the enzyme increases after 24 h)
Localisation: chloroplast
Source tissue: cauline leaf; flower; leaf (rosette leaves); seedling; silique; stem

Mikkilineni, V.; Rocheford, T.R. Sequence variation and genomic organization of fatty acid desaturase-2 (fad2) and fatty acid desaturase-6 (fad6) cDNAs in maize (2003), Theor. Appl. Genet., 106, 1326-1332.
Organisms: Zea mays
Natural substrates and products: oleoyl-[glycerolipid] + reduced ferredoxin [iron-sulfur] cluster + O2 + H+ -> linoleoyl-[glycerolipid] + oxidized ferredoxin [iron-sulfur] cluster + H2O
Localisation: endoplasmic reticulum (isoform FAD6)

Enzyme: EC 1.14.19.23: acyl-lipid (n+3)-(Z)-desaturase (ferredoxin).
Synonyms: acyl-lipid omega6-desaturase (ferredoxin), DELTA-12 desaturase, FAD6, fatty acid desaturase-6, linoleate synthase, n-6 desaturase, oleate desaturase, oleoyl-CoA desaturase, oleoylphosphatidylcholine desaturase, phosphatidylcholine desaturase
MetaCyc pathways: (7Z,10Z,13Z)-hexadecatrienoate biosynthesis; glycolipid desaturation; linoleate biosynthesis I (plants); phospholipid desaturation
Schmidt 1993, Protein: FAD6 (P48629)
Schmidt 1994, Protein: FAD6 (P48629)
Schmidt 1994, Names used: n-6 desaturase
Hitz 1994, Protein: FAD6 (P46312)
Falcone 1994, Protein: FAD6 (P46312)
Falcone 1994, Names used: FAD6; linoleate synthase (ambiguous); n-6 desaturase (ambiguous); oleate desaturase (ambiguous); oleoyl-CoA desaturase (ambiguous); oleoylphosphatidylcholine desaturase (ambiguous); phosphatidylcholine desaturase (ambiguous)
Schmidt 1990a, Protein: FAD6 (P48629)
Schmidt 1990b, Protein: FAD6 (P48629)
Zhang 2009, Protein: FAD6 (P46312) (ecotype Columbia-0)
Zhang 2009, Names used: FAD6; fatty acid desaturase-6
Mikkilineni 2003, Names used: DELTA-12 desaturase; FAD6 (isoform)